MNXR104793: Carnitine O-palmitoyltransferase

Reaction: (9Z,12Z,15Z,18Z)-tetracosatetraenoyl-CoA (MNXM1104014) + (R)-carnitine (MNXM1105737) = CoA (MNXM727276) + Tetracosatetraenoyl carnitine (MNXM9141)
Mass and charge balanced.

The same reaction in each source database:
- BiGG TETTET6CPT1 (Carnitine O-palmitoyltransferase): Coenzyme A + Tetracosatetraenoyl carnitine = L-Carnitine + Tetracosatetraenoyl coenzyme A
- BiGG TETTET6CPT2 (Carnitine transferase): L-Carnitine + Tetracosatetraenoyl coenzyme A = Coenzyme A + Tetracosatetraenoyl carnitine
